# ALK tyrosine kinase receptor (gene ALK, UniProt Q9UM73, HMDBP01223, locus 2p23); also called Anaplastic lymphoma kinase, CD246 antigen

Organism: Homo sapiens
Type: enzyme
EC: 2.7.10.1
Location: Membrane; Single-pass type I membrane protein
General function: Involved in protein kinase activity
Specific function: Orphan receptor with a tyrosine-protein kinase activity. Appears to play an important role in the normal development and function of the nervous system. Phosphorylates almost exclusively at the first tyrosine of the Y-x-x-x-Y-Y motif
Domains: Pkinase_Tyr (PF07714), MAM (PF00629)

## Associated metabolites
Adenosine triphosphate; ADP

## Gene Ontology
Component: membrane; membrane part; intrinsic to membrane; integral to membrane; integral to plasma membrane; cell part
Function: protein kinase activity; protein tyrosine kinase activity; transmembrane receptor protein tyrosine kinase activity; transferase activity, transferring phosphorus-containing groups; adenyl nucleotide binding; adenyl ribonucleotide binding; atp binding; protein binding; purine nucleoside binding; nucleoside binding; kinase activity; catalytic activity; transferase activity; binding
Process: protein amino acid phosphorylation; metabolic process; enzyme linked receptor protein signaling pathway; transmembrane receptor protein tyrosine kinase signaling pathway; signaling; phosphate metabolic process; cellular metabolic process; signaling pathway; cell surface receptor linked signaling pathway; phosphorylation; phosphorus metabolic process

## References
PMID 15815621, PMID 15592455, PMID 18083107, PMID 17344846, PMID 16565220, PMID 9174053, PMID 9053841, PMID 8122112, PMID 11387242, PMID 12112524, PMID 15938644, PMID 16161041